pseudoisocyanine
Rattus norvegicus, Comparative Toxicogenomics Database, MeSH C100254

Interactions in context:
- pseudoisocyanine inhibits the reaction [SLC22A3 protein results in increased transport of 1-Methyl-4-phenylpyridinium] (PMID 16928864)
- pseudoisocyanine inhibits the reaction [SLC22A3 protein results in increased transport of Histamine] (PMID 16928864)

Effects on cell and tissue processes:
- pseudoisocyanine analog results in decreased positive regulation of mitochondrial electron transport, NADH to ubiquinone, in Brain, Mitochondria (PMID 27510327)
- pseudoisocyanine results in decreased positive regulation of mitochondrial electron transport, NADH to ubiquinone, in Brain, Mitochondria (PMID 27510327)
